2'-Hydroformononetin (cpd01868) in ModelSEED biochemistry

formula C16H11O5, charge -1, mass 284.0; SMILES COc1ccc(-c2coc3cc([O-])ccc3c2=O)c(O)c1; InChIKey XKHHKXCBFHUOHM-UHFFFAOYSA-M

Synonyms: 2'-Hydroxyformononetin; 2'-hydroxyformononetin; 2-hydroxyformononetin; 3-(2-hydroxy-4-methoxyphenyl)-4-oxo-4H-chromen-7-olate

KEGG C02920; MetaCyc 2-HYDROXYFORMONONETIN; ChEBI 77687

Formed in:
- NADPH + O2 + H+ + Formononetin => H2O + NADP + 2'-Hydroformononetin (rxn04415, EC 1.14.13.53, 1.14.13.89)
- O2 + Formononetin + reduced [NADPH--hemoprotein reductase] <=> H2O + H+ + 2'-Hydroformononetin + oxidized [NADPH--hemoprotein reductase] (rxn48754)
Consumed in:
- NADPH + 2 H+ + 2'-Hydroformononetin <=> NADP + Vestitone (rxn04417, EC 1.3.1.45)
- 2'-Hydroformononetin => 7-Hydroxy-2',4',5'-trimethoxyisoflavone (rxn07549)